# Eprosartan (USAN/INN)
KEGG drug D04040

[Properties]
Formula: C23H24N2O4S
Exact mass: 424.1457
Mol weight: 424.51

[Efficacy]
Antihypertensive, Angiotensin II receptor antagonist

[Targets]
AGTR1

[Pathways of the targets]
Neuroactive ligand-receptor interaction (hsa04080)
Adrenergic signaling in cardiomyocytes (hsa04261)
Vascular smooth muscle contraction (hsa04270)
Renin-angiotensin system (hsa04614)

[Interactions]
Drug interaction

[Class]
Cardiovascular agent
DG01925  Renin-angiotensin system inhibitor
DG01495  Angiotensin II receptor antagonist
DG03231  Antihypertensive
DG01495  Angiotensin II receptor antagonist

[Classification]
Anatomical Therapeutic Chemical (ATC) classification > C CARDIOVASCULAR SYSTEM > C09 AGENTS ACTING ON THE RENIN-ANGIOTENSIN SYSTEM > C09C ANGIOTENSIN II RECEPTOR BLOCKERS (ARBs), PLAIN > C09CA Angiotensin II receptor blockers (ARBs), plain > C09CA02 Eprosartan
Drug groups > Cardiovascular agent > DG01925  Renin-angiotensin system inhibitor > DG01495  Angiotensin II receptor antagonist > DG00349  Eprosartan
Drug groups > Cardiovascular agent > DG03231  Antihypertensive > DG01495  Angiotensin II receptor antagonist > DG00349  Eprosartan
Target-based classification of drugs > G Protein-coupled receptors > Rhodopsin family > Angiotensin > AGTR1

[Comment]
Same as: C07467
ATC code: C09CA02
Chemical structure group: DG00349

[Cross-references]
CAS: 133040-01-4
PubChem: 17398013
ChEBI: 4814
LigandBox: D04040
NIKKAJI: J380.264G
